Possible Homo sapiens genes, matched automatically to the figure's text: MALT1, HMGB1, TBK1, CALR, IRF3

Caption: The crosstalk between immunogenic cell death (ICD) and different intracellular signaling pathways of nuclear factor kappa-B (NF-κB), stimulator of interferon genes (STING), and mitogen-activated protein kinase (MAPK). MALT1 can suppress the NF-κB signaling pathway and induce ICD in myeloma. HN-1 treatment induces the release of double-stranded DNA (dsDNA) and triggers ICD by activating the STING pathway. IRE induces ICD in tumor cells by increasing the synthesis and secretion of damage-associated molecular patterns (DAMPs). Additionally, IRE can increase the release of HMGB1 by binding to RAGE. HMGB1 activates the MAPK p38 pathway and upregulates the phosphorylation levels of MAPK-p38 and MAPK-ERK
Paper: Regulation of immunogenic cell death and potential applications in cancer therapy. Kun Fang, et al. Front Immunol. 2025;16(NA). PMC11979251, F6
Pathway figure: Crosstalk between immunogenic cell death (ICD) and different intracellular signaling pathways of nuclear factor kappa-B (NFKB), stimulator of interferon genes (STING), and mitogen-activated protein kinase (MAPK)
